MNXR194185: reaction in the MetaNetX namespace

Reaction: GDP (MNXM1103285) + a beta-D-galactosyl-(1->4)-[alpha-L-fucosyl-(1->3)]-N-acetyl-beta-D-6-sulfooxy-glucosaminyl derivative (MNXM1133186) = a beta-D-galactosyl-(1->4)-N-acetyl-beta-D-6-sulfooxy-glucosaminyl derivative (MNXM1133185) + GDP-beta-L-fucose (MNXM1364176)
Not balanced or not checked.
Compounds:
- GDP (MNXM1103285; chebi:58189), C10H12N5O11P2, charge -3, SMILES NC1=NC2=C(N=CN2[C@@H]2O[C@H](COP(=O)([O-])OP(=O)([O-])[O-])[C@@H](O)[C@H]2O)C(=O)N1
- a beta-D-galactosyl-(1->4)-[alpha-L-fucosyl-(1->3)]-N-acetyl-beta-D-6-sulfooxy-glucosaminyl derivative (MNXM1133186; chebi:149664), C20H33NO18S*, charge -1, SMILES [*]O[C@@H]1O[C@H](COS(=O)(=O)[O-])[C@@H](O[C@@H]2O[C@H](CO)[C@H](O)[C@H](O)[C@H]2O)[C@H](O[C@@H]2O[C@@H](C)[C@@H](O)[C@@H](O)[C@@H]2O)[C@H]1NC(C)=O
- a beta-D-galactosyl-(1->4)-N-acetyl-beta-D-6-sulfooxy-glucosaminyl derivative (MNXM1133185; chebi:149663), C14H23NO14S*, charge -1, SMILES [*]O[C@@H]1O[C@H](COS(=O)(=O)[O-])[C@@H](O[C@@H]2O[C@H](CO)[C@H](O)[C@H](O)[C@H]2O)[C@H](O)[C@H]1NC(C)=O
- GDP-beta-L-fucose (MNXM1364176; chebi:57273), C16H23N5O15P2, charge -2, SMILES C[C@@H]1O[C@H](OP(=O)([O-])OP(=O)([O-])OC[C@H]2O[C@@H](N3C=NC4=C3N=C(N)NC4=O)[C@H](O)[C@@H]2O)[C@@H](O)[C@H](O)[C@@H]1O

The same reaction in each source database:
- Rhea 64032: a beta-D-galactosyl-(1->4)-N-acetyl-beta-D-6-sulfooxy-glucosaminyl derivative + GDP-beta-L-fucose = a beta-D-galactosyl-(1->4)-[alpha-L-fucosyl-(1->3)]-N-acetyl-beta-D-6-sulfooxy-glucosaminyl derivative + GDP + H(+)
